Glutathione biosynthesis in Parasynechococcus marenigrum (strain WH8102)

Class: Sulfur metabolism

Sub-pathway: glutathione from L-cysteine and L-glutamate
Step 2 of 2: Glutathione synthetase, gene gshB (SYNW2309), UniProt Q7U3W8, EC 6.3.2.3
  gamma-L-glutamyl-L-cysteine + glycine + ATP = glutathione + ADP + phosphate + H(+) [RHEA:13557]
  Cofactors: Mg(2+), Mn(2+)
  Evidence for the pathway: by sequence model
